Ortholog: tight adherence protein D
KEGG ortholog K12512
Symbol: tadD
